MNXR184771: electron-transferring-flavoprotein dehydrogenase

Reaction: ubiquinone-6 + a reduced electron-transfer flavoprotein = ubiquinol-6 + an oxidized electron-transfer flavoprotein
Not balanced or not checked.
Compounds:
- ubiquinone-6 (MNXM1371361; chebi:52971), C39H58O4, charge 0, SMILES COC1=C(OC)C(=O)C(C/C=C(\C)CC/C=C(\C)CC/C=C(\C)CC/C=C(\C)CC/C=C(\C)CCC=C(C)C)=C(C)C1=O
- a reduced electron-transfer flavoprotein (MNXM2229; metacycM:ETF-Reduced), C13H13N4O2*, charge 0, SMILES [*]CN1C2=C(C=C(C)C(C)=C2)NC2=C1NC(=O)NC2=O
- ubiquinol-6 (MNXM5319; chebi:52970), C39H60O4, charge 0, SMILES COC1=C(O)C(C)=C(C/C=C(\C)CC/C=C(\C)CC/C=C(\C)CC/C=C(\C)CC/C=C(\C)CCC=C(C)C)C(O)=C1OC
- an oxidized electron-transfer flavoprotein (MNXM53428; metacycM:ETF-Oxidized), C13H10N4O2*, charge -1, SMILES [*]CN1C2=CC(C)=C(C)C=C2N=C2C(=O)[N-]C(=O)N=C21
EC numbers: 1.5.5.1 (electron-transferring-flavoprotein dehydrogenase)

The same reaction in each source database:
- MetaCyc 1.5.5.1-RXN-YEAST: a reduced electron-transfer flavoprotein + ubiquinone-6 => an oxidized electron-transfer flavoprotein + ubiquinol-6 + H+
- ModelSEED rxn42731: Ubiquinone-6 + ETF-Reduced = H+ + Ubiquinol-6 + ETF-Oxidized
